Phytate Degradation

ModelSEED biochemistry holds 20 reactions in this class.

Broader classes: Cyclitol Degradation; Sugar Derivative Degradation; Secondary Metabolite Degradation; Degradation/Utilization/Assimilation

Pathways whose reactions all fall in this class (2):
- phytate degradation I (14 reactions)
- phytate degradation II (8 reactions)